MVP1 (SGD:S000004606)
Organism: Saccharomyces cerevisiae S288C
Type: Gene Ontology causal activity model

Annotated activities:
- MVP1 acts in protein targeting to vacuole [mutant phenotype: PMID 7862158]
- MVP1 acts in plasma membrane tubulation [direct assay: PMID 24567361]
- VPS1 acts causally upstream of or within endosome fission (part of retrograde transport, endosome to Golgi) [mutant phenotype: PMID 24567361]
- MVP1 acts in retrograde transport, endosome to Golgi [mutant phenotype: PMID 24567361]
- MVP1 has phosphatidylinositol-3-phosphate binding [direct assay: PMID 11557775]
Other statements:
- MVP1 (located in cytoplasm) [direct assay: PMID 7862158]
- MVP1 (located in endosome) [direct assay: PMID 24567361]
- MVP1 (located in nucleus) [direct assay: PMID 21954159]